MNXR121796: beta-glucosidase

Reaction: linamarin (MNXM1103402) + H2O (WATER) = D-glucose (MNXM1364061) + 2-hydroxy-2-methylpropanenitrile (MNXM2066)
Mass and charge balanced.
EC numbers: 3.2.1.21 (beta-glucosidase)

The same reaction in each source database:
- MetaCyc RXN-5341: linamarin + H2O => 2-hydroxy-2-methylpropanenitrile + D-glucopyranose
- ModelSEED rxn43957: H2O + Linamarin = D-Glucose + Acetone cyanhydrin
